# cilia- and flagella-associated protein 91
KEGG ortholog K25461
Symbol: CFAP91, MAATS1

Diseases:
- Spermatogenic failure (H01282)

Functional classification:
- KEGG Orthology (KO) > Brite Hierarchies > Protein families: signaling and cellular processes > Cilium and associated proteins
- Cilium and associated proteins > Motile cilia and associated proteins > Calmodulin-spoke complex

Genes in model organisms:
- Homo sapiens (human): CFAP91
- Mus musculus (house mouse): Cfap91
- Drosophila melanogaster (fruit fly): CG15144
- Rattus norvegicus (rat): Cfap91
- Danio rerio (zebrafish): cfap91

References:
- Yukitake H et al. AAT-1, a novel testis-specific AMY-1-binding protein, forms a quaternary complex with AMY-1, A-kinase anchor protein 84, and a regulatory subunit of cAMP-dependent protein kinase and is phosphorylated by its kinase. J Biol Chem 277:45480-92 (2002) doi:10.1074/jbc.M206201200
